Reaction: diphosphate + nucleoside 5'-phosphate = Nucleoside-Triphosphates + H2O
Mass and charge balanced.

The same reaction in each source database:
- ModelSEED: H2O + Nucleoside-Triphosphates = PPi + 2 H+ + Nucleoside-Monophosphates

Names: nucleoside-triphosphate pyrophosphatase; 3.6.1.19-RXN.c; nucleoside-triphosphate diphosphatase; nucleoside-triphosphate diphosphohydrolase
EC numbers: 3.6.1.19 (Transferred entry: 3.6.1.9)
Source identifiers: ModelSEED rxn18183
MetaNetX MNXR174513
